Reaction: H(+) (MNXM1) + O2 (MNXM735438) + NADPH (MNXM738702) + Thiomethyl-conjugate-acetaminophen (MNXM744920) = NADP(+) (MNXM5) + Thiomethyl-sulphoxide-conjugate-acetaminophen (MNXM744918) + H2O (WATER)
Mass and charge balanced.

The same reaction in each source database:
- BiGG: H2O H2O + Nicotinamide adenine dinucleotide phosphate + Thiomethyl-sulphoxide-conjugate-acetaminophen = H+ + Nicotinamide adenine dinucleotide phosphate - reduced + O2 O2 + Thiomethyl-conjugate-acetaminophen
- VMH: O2 + h + Nicotinamide adenine dinucleotide phosphate - reduced + thiomethyl-conjugate-acetaminophen => Water + Nicotinamide adenine dinucleotide phosphate + thiomethyl-sulphoxide-conjugate-acetaminophen

Names: Formation of thiomethyl-sulphoxide-conjugate of acetaminophen in hepatocytes

Source identifiers: BiGG THSACMPhr, VMH THSACMPhr
MetaNetX MNXR162991
